MNXR167735: reaction in the MetaNetX namespace

Reaction: a fatty acid (MNXM1371144) + a monoacylglycerol (MNXM733608) = a 1,3-diacyl-sn-glycerol (MNXM145554) + H2O (WATER)
Not balanced or not checked.
Compounds:
- a fatty acid (MNXM1371144; chebi:28868), CO2*, charge -1, SMILES [*]C(=O)[O-]
- a monoacylglycerol (MNXM733608; chebi:17408), C3H5O3*3, charge 0, SMILES [*]OCC(CO[*])O[*]
- a 1,3-diacyl-sn-glycerol (MNXM145554; chebi:77272), C5H6O5*2, charge 0, SMILES [*]C(=O)OCC(O)COC([*])=O
- H2O (WATER; mnx:WATER), H2O, charge 0, SMILES [H]O[H]

The same reaction in each source database:
- Rhea 39947: a 1,3-diacyl-sn-glycerol + H2O = a monoacylglycerol + a fatty acid + H(+)
